Candidate Mus musculus genes, from OCR of the figure and alias matching: Grb2, ras, Ar, Hif1a

Caption: Interaction between VEGF signaling pathway and HCV core protein. HCV core protein upregulates VEGF expression mediated by AR, AP1 and HIF-1α. VEGF: Vascular endothelial growth factor; VEGFRs: Vascular endothelial growth factor receptors; GRB2: Growth factor receptor bound protein 2; RAS: Rat sarcoma; RAF: Rapidly accelerated fibrosarcoma; MEK: Mitogen-activated protein kinase kinase; ERK: Extracellular signal-regulated kinase; JNKs: Jun N-terminal kinases; AR: Androgen receptor; AP1: Activator protein 1; HIF-1α: Hypoxia-inducible factor-1 alpha.
Paper: Hepatitis C virus core protein modulates several signaling pathways involved in hepatocellular carcinoma. Shahab Mahmoudvand, et al. World J Gastroenterol. 2019 Jan 7;25(1):42-58. PMC6328967, Figure 3
Pathway figure: Interaction between VEGF signaling pathway and HCV core protein
